Causal activity model. Organism: Danio rerio.

1. activity of eys [mutant phenotype: PMID 33514863]
   is causally upstream of or within opsin transport [mutant phenotype: PMID 33514863]
Other statements:
- eys
- molecular_function
- opsin transport

Gene products: eys

Model: rhodopsin transport enabled by eys (D.rerio)